Acetyl-CoA biosynthesis in Paracoccus denitrificans

Class: Metabolic intermediate biosynthesis

Sub-pathway: acetyl-CoA from acetate
Step 2 of 2: Phosphate acetyltransferase, gene pta, UniProt P39197, EC 2.3.1.8
  acetyl-CoA + phosphate = acetyl phosphate + CoA [RHEA:19521]
  Location: Cytoplasm
